ilicicolinate B (cpd38786) in ModelSEED biochemistry

formula C23H31O4, charge -1; SMILES CC(C)=CCC/C(C)=C/CC/C(C)=C/Cc1c(O)cc(C)c(C(=O)[O-])c1O; InChIKey QPIZDZGIXDKCRC-JTCWOHKRSA-M

Synonyms: grifolate; grifolic acid

MetaCyc CPD-22502; ChEBI 146152

Formed in:
- Farnesyldiphosphate + Orsellinate => PPi + ilicicolinate B (rxn55378)
Consumed in:
- ATP + 2 H+ + Donor-H2 + ilicicolinate B <=> PPi + AMP + Sulfur-Acceptors + ilicicolin B (rxn55392)
- O2 + ilicicolinate B => H2O2 + daurichromenate (rxn60213)